GEMIN4: innate immunity interactions
Curated in InnateDB. Organism: Homo sapiens.

BMI1 physically associates with GEMIN4 (physical association). coimmunoprecipitation, epithelial cell, prostate gland, PMID 24457600
GRK5 physically associates with GEMIN4 (physical association). pull down, epithelial cell, breast adenocarcinoma cell line, PMID 22952844